Pathway: malonyl-CoA biosynthesis
Organism: Escherichia coli (strain ATCC 8739 / DSM 1576 / NBRC 3972 / NCIMB 8545 / WDCM 00012 / Crooks)

Class: Lipid metabolism

Sub-pathway: malonyl-CoA from acetyl-CoA
Step 1 of 1: Acetyl-coenzyme A carboxylase carboxyl transferase subunit alpha, gene accA (EcolC_3475), UniProt B1IQF6, EC 2.1.3.15
  N(6)-carboxybiotinyl-L-lysyl-[protein] + acetyl-CoA = N(6)-biotinyl-L-lysyl-[protein] + malonyl-CoA [RHEA:54728]
  Location: Cytoplasm
  Evidence for the pathway: by sequence model
Step 1 of 1: Acetyl-coenzyme A carboxylase carboxyl transferase subunit beta, gene accD (EcolC_1336), UniProt B1IXM6, EC 2.1.3.15
  N(6)-carboxybiotinyl-L-lysyl-[protein] + acetyl-CoA = N(6)-biotinyl-L-lysyl-[protein] + malonyl-CoA [RHEA:54728]
  Cofactors: Zn(2+)
  Location: Cytoplasm
  Evidence for the pathway: by sequence model
